Text mining of the figure suggests these Homo sapiens genes: TSC1, TSC2, TBC1D7, RHEB, RPTOR, DEPTOR, MTOR, AKT1S1

Caption: Effects of activation of the mTOR signaling pathway via TSC1 or TSC2 inactivation
Paper: Specific Features of Focal Cortical Dysplasia in Tuberous Sclerosis Complex. Ekaterina Bychkova, et al. Curr Issues Mol Biol. 2023 May;45(5). PMC10217757, F1
Pathway figure: Specific Features of Focal Cortical Dysplasia in Tuberous Sclerosis Complex
